5-pentadecatrienyl resorcinol-3-methyl ether (cpd22618) in ModelSEED biochemistry

formula C22H32O2, charge 0, mass 328.0; SMILES C=CC/C=C\C/C=C\CCCCCCCc1cc(O)cc(OC)c1; InChIKey GKGSHNPKQBMHTD-AFJQJTPPSA-N

Synonyms: (8Z,11Z)-5-(pentadeca- 8,11,14-trien-1-yl)resorcinol-3-methyl ether; 3-methoxy-5-[(8Z,11Z)-pentadeca-8,11,14-trien-1-yl]phenol

MetaCyc CPD-10257; ChEBI 52681

Formed in:
- S-Adenosyl-L-methionine + 5-pentadecatrienyl resorcinol <=> S-Adenosyl-homocysteine + H+ + 5-pentadecatrienyl resorcinol-3-methyl ether (rxn25706, EC 2.1.1.-)
Consumed in:
- 5-pentadecatrienyl resorcinol-3-methyl ether => dihydrosorgoleone (rxn25707, EC 1.-.-.-)
- O2 + 5-pentadecatrienyl resorcinol-3-methyl ether + Donor-H2 <=> H2O + Acceptor + dihydrosorgoleone (rxn43061)